15-HETE
Organism: Homo sapiens

Receptors in cell-cell communication lists:
- LTB4R2 (Leukotriene B4 receptor 2): listed by MetaLinksDB; metabolite activation; metabolite binding; score 517